Drug: Etafenone (INN)
KEGG drug D07922

Properties:
- Formula: C21H27NO2
- Exact mass: 325.2042
- Mol weight: 325.44

Efficacy:
- Antiarrhythmic, Vasodilator (coronary)

Classification:
- Anatomical Therapeutic Chemical (ATC) classification > C CARDIOVASCULAR SYSTEM > C01 CARDIAC THERAPY > C01D VASODILATORS USED IN CARDIAC DISEASES > C01DX Other vasodilators used in cardiac diseases > C01DX07 Etafenone

Comment:
- Propafenone derivative
- ATC code: C01DX07
- Chemical structure group: DG00235

Cross-references:
- CAS: 90-54-0
- PubChem: 96024618
- LigandBox: D07922
- J-GLOBAL: J4.322B
